Pathway figure: MCTR Biosynthesis and Structures
Paper: New Pro-Resolving n-3 Mediators Bridge Resolution of Infectious Inflammation to Tissue Regeneration. Charles N. Serhan, et al. Mol Aspects Med. 2018 Dec;64:1-17. PMC5832503, F6
Automatic matches of the figure's words to Homo sapiens gene names (unchecked): GSTM4, LOX, GGT1

Caption: MCTR Biosynthesis and Structures. The MCTR biosynthetic pathway is initiated by lipoxygenation of DHA at carbon position 14 leading to 14S-hydro(peroxy)-4Z,7Z,10Z,12E,16Z,19Z-docosahexaenoic acid, this is converted by lipoxygenase activity to 13S,14S-epoxy −4Z,7Z,9E,11E,16Z,19Z- docosahexaenoic acid. Conversion of this allylic epoxide is to MCTR1 is catalyzed by either glutathione s-transferase mu4 (GSTM4) and by leukotriene C4 synthase (LTC4S). MCTR1 is converted by gammaglutamyl transferase (GGT) to MCTR2 that in turn is substrate for conversion by dipeptidase (DPEP) to MCTR3.
